# ARL2
Organism: Homo sapiens
Identifier: P36404
Protein name: ADP-ribosylation factor-like protein 2

Regulation collected from pathway and interaction resources:
1. CTCF (Transcriptional repressor CTCF) represses transcription of ARL2 [ENCODE-proximal, HOCOMOCO, JASPAR, ORegAnno, PAZAR, DoRothEA confidence A; PMID 22951020]
2. FOXP3 (Forkhead box protein P3) regulates transcription of ARL2 [HTRIdb; PMID 20554955]
3. hsa-miR-16 targets the mRNA of ARL2 [miRTarBase; PMID 21199864]
4. hsa-miR-195-5p targets the mRNA of ARL2 [miRTarBase; PMID 23807224]
5. hsa-miR-214 targets the mRNA of ARL2 [miRTarBase; PMID 25621032]
6. Binding partners, no direction known: ARL2BP [BioGRID, DIP, ELM, HINT, HPRD, HuRI, InnateDB, IntAct, Lit-BM-17; PMID 11809823, 19368893, 10488091, 25502805, 29997244, 33961781, 25416956, 21988832, 27107012, 31515488, 32296183]; PDE6D [HINT, HPRD, HuRI, InnateDB, IntAct, Lit-BM-17, SPIKE; PMID 11980706, 18588884, 33961781, 25416956, 16189514, 21516116, 27107012, 31515488, 32296183]; TBL1XR1 [InnateDB, IntAct; PMID 25416956, 31515488]; UNC119 [HINT, HPRD, HuRI, InnateDB, IntAct, Lit-BM-17, SPIKE; PMID 12527357, 18588884, 25416956, 32296183, 27173435]

Intercellular roles and location: intracellular